[(3S)-4-(6-methyloctanoyl)-5-oxooxolan-3-yl]methyl phosphate (cpd35307) in ModelSEED biochemistry

formula C14H23O7P, charge -2, mass 334.305; SMILES CCC(C)CCCCC(=O)[C@@H]1C(=O)OC[C@H]1COP(=O)([O-])[O-]; InChIKey FJDRBJXGPUBCIY-QMDRTORHSA-L

Synonyms: [(3S,4R)-4-(6-methyloctanoyl)-5-oxooxolan-3-yl]methyl phosphate

MetaCyc CPD1UA-45

Consumed in:
- NADP + [(3S)-4-(6-methyloctanoyl)-5-oxooxolan-3-yl]methyl phosphate => NADPH + H+ + [4-(6-methyloctanoyl)-5-oxo-2H-furan-3-yl]methyl phosphate (rxn41883)
- H2O + [(3S)-4-(6-methyloctanoyl)-5-oxooxolan-3-yl]methyl phosphate => Phosphate + (4R)-4-(hydroxymethyl)-3-(6-methyloctanoyl)oxolan-2-one (rxn48527)